Pathway figure: Linking the Amyloid, Tau, and Mitochondrial Hypotheses of Alzheimer’s Disease and Identifying Promising Drug Targets
Paper: Linking the Amyloid, Tau, and Mitochondrial Hypotheses of Alzheimer’s Disease and Identifying Promising Drug Targets. Zdeněk Fišar. Biomolecules. 2022 Nov;12(11):1676. PMC9687482, F4
Automatic matches of the figure's words to Homo sapiens gene names (unchecked): APP, LRP1, APOE
Automatic matches of the figure's words to Mus musculus gene names (unchecked): App, Lrp1, Apoe

Caption: The amyloid beta aggregation pathway, neurotoxicity triggers, and related therapeutic strategies. Aβ—amyloid beta; ApoE—apolipoprotein E; APP—amyloid precursor protein; LRP1—low density lipoprotein receptor-related protein 1; RAGE—receptor for advanced glycation end products.
